MNXR153321: Dextrin transport in via proton symport

Reaction: PMF (MNXM01) [side 1] + Dextrin (MNXM737240) [side 1] = PMF (MNXM01) [side 2] + Dextrin (MNXM737240) [side 2]
Mass and charge balanced. Transport between compartments.
Compounds:
- PMF (MNXM01; mnx:PMF), H, charge 1, SMILES [H+]
- Dextrin (MNXM737240; seedM:cpd11594)

The same reaction in each source database:
- ModelSEED rxn05531 (Dextrin transport in via proton symport; DEXTRINt2): H+ [outside] + Dextrin [outside] = H+ [inside] + Dextrin [inside]
